Reaction class: C1x-C8x:*-*:C1y+C8y-C8x+C8y; C1x-C8y:*-C8x:C5x+C8y-C8y+C8y; C1y-C8x:N1y+O1a+*-*+*+C8y:C1x-C8x; C5x-C8y:O5x+*-*+N1y:C1x+C8y-C8y+C8y; N1y-N1y:C1y+*-*+C8y:C1a+C1x-C1a+C1x
KEGG reaction class RC01954 (atom-type changes at the reaction centre, the different atoms and the matched atoms)

Substrate-product pairs
6-Hydroxyprotopine / Dihydrosanguinarine

Reactions
6-Hydroxyprotopine <=> Dihydrosanguinarine + 2 H2O (R04701)

Pathways
Isoquinoline alkaloid biosynthesis (rn00950)
Metabolic pathways (rn01100)
Biosynthesis of secondary metabolites (rn01110)
